MNXR204217: reaction in the MetaNetX namespace

Reaction: amiodarone [side 1] = amiodarone [side 2]
Mass and charge balanced. Transport between compartments.

The same reaction in each source database:
- VMH AMIOte: Amiodarone [cytosol] => Amiodarone [extracellular]
- VMH AMIOtepp: Amiodarone [cytosol] => Amiodarone [periplasm]
- VMH AMIOtex: Amiodarone [extracellular] => Amiodarone [periplasm]
